Gjb3 (gap junction protein, beta 3)
Mus musculus, PhosphoSitePlus regulatory sites

Protein type: Channel, misc.; Membrane protein, integral; Membrane protein, multi-pass
UniProt: P28231

Modified sites with a known effect (2):
- S263 phosphorylation: ASEKLQAsAPSLTPI | function: activity, induced; protein stabilization | PMID 15023533
- S266 phosphorylation: KLQASAPsLTPI___ | function: activity, induced; protein stabilization | PMID 15023533
